Organism: Homo sapiens

Regulation collected from pathway and interaction resources:
1. Binding partners, no direction known: BCL2L2 [HuRI, InnateDB, IntAct; PMID 25416956, 32296183]; BIK [HuRI, InnateDB, IntAct; PMID 25416956, 21516116, 31515488, 32296183]; BNIP2 [HuRI, InnateDB, IntAct; PMID 25416956, 32296183]; BNIP3 [InnateDB, IntAct; PMID 25416956, 32296183]; CCDC70 [HuRI, IntAct; PMID 25416956, 31515488, 32296183]; CD79A [HuRI, IntAct; PMID 25416956, 32296183]; EMD [HINT, HPRD, HuRI, IntAct, SPIKE; PMID 25910212, 16189514, 25416956, 32296183, 16713569]; GPR25 [HuRI, IntAct; PMID 25416956, 32296183]; INPP5K [HuRI, IntAct; PMID 25416956, 29892012, 32296183]; KASH5 [HuRI, IntAct; PMID 25416956, 32296183]; KCNS2 [HuRI, IntAct; PMID 25416956, 32296183]; MARCHF2 [HuRI, IntAct; PMID 25416956, 32296183]; NDUFB11 [HuRI, IntAct; PMID 25416956, 32296183]; NRG4 [HuRI, IntAct; PMID 21516116, 25416956, 32296183]; OTOP2 [HuRI, IntAct; PMID 32296183]; RNF183 [HPRD, HuRI, IntAct, SPIKE; PMID 16189514, 32296183, 16713569]; RPRM [HuRI, IntAct; PMID 25416956, 32296183]; SEC22A [HuRI, IntAct; PMID 25416956, 32296183]; SEC22C [HINT, IntAct; PMID 26871637, 25416956]; SLC38A1 [HuRI, IntAct; PMID 25416956, 32296183]; SLC7A1 [HuRI, IntAct; PMID 25416956, 32296183]; SMIM14 [HuRI, IntAct; PMID 21516116, 32296183]; SYNDIG1 [HuRI, IntAct; PMID 25416956, 32296183]; SYNGR1 [HINT, HuRI, IntAct; PMID 25910212, 32296183]; TBP [HPRD, SPIKE; PMID 16713569]; TMEM11 [HuRI, IntAct; PMID 21516116, 32296183]; TRAF2 [HPRD, SPIKE; PMID 16189514, 16713569]; TRAF3IP3 [HuRI, IntAct; PMID 25416956, 32296183]; USHBP1 [HPRD, SPIKE; PMID 16189514, 16713569]; USP20 [HuRI, IntAct; PMID 25416956, 32296183]
2. Binding partners, no direction known: YIPF4 [HuRI, IntAct; PMID 25416956, 32296183]

Intercellular roles and location: intracellular, transmembrane, transmembrane predicted

Target: FATE1
Identifier: Q969F0
Protein name: Fetal and adult testis-expressed transcript protein